# hypothetical protein (PA4534)

Organism: Pseudomonas aeruginosa PAO1
Location: Unknown
Specific function: N-acetyltransferase activity

## Gene Ontology
Function: N-acetyltransferase activity